Organism: Xanthomonas campestris pv. campestris str. ATCC 33913
Source: RegPrecise 3
Regulator type: RNA regulatory element
Size: 3 genes in 1 operons
Method: comparative genomics reconstruction; positions are relative to the first gene's start codon

Regulated operons:
- ribE-ribBA-ribH. Element: AACGTCTTCAGGGCG... at -336 (score 101.2). Genes: ribE (XCC0695): Riboflavin synthase alpha chain (EC 2.5.1.9); ribBA (XCC0696): 3,4-dihydroxy-2-butanone 4-phosphate synthase / GTP cyclohydrolase II (EC 3.5.4.25); ribH (XCC0697): 6,7-dimethyl-8-ribityllumazine synthase (EC 2.5.1.9).

Regulon: FMN regulon
Biological process: Riboflavin biosynthesis
Effector: Flavin mononucleotide
Regulator family: RF00050
Regulog: FMN - Xanthomonadales
